L-leucine biosynthesis in Pseudomonas fluorescens (strain Pf0-1)

Class: Amino-acid biosynthesis

Sub-pathway: L-leucine from 3-methyl-2-oxobutanoate
Step 1 of 4: 2-isopropylmalate synthase, gene leuA (Pfl01_4594), UniProt Q3K7C3, EC 2.3.3.13
  3-methyl-2-oxobutanoate + acetyl-CoA + H2O = (2S)-2-isopropylmalate + CoA + H(+) [RHEA:21524]
  Cofactors: Mg(2+)
  Location: Cytoplasm
  Evidence for the pathway: by sequence model
Step 3 of 4: 3-isopropylmalate dehydrogenase, gene leuB (Pfl01_1892), UniProt Q3KF21, EC 1.1.1.85
  (2R,3S)-3-isopropylmalate + NAD(+) = 4-methyl-2-oxopentanoate + CO2 + NADH [RHEA:32271]
  Cofactors: Mg(2+), Mn(2+)
  Location: Cytoplasm
  Function: Catalyzes the oxidation of 3-carboxy-2-hydroxy-4-methylpentanoate (3-isopropylmalate) to 3-carboxy-4-methyl-2-oxopentanoate. The product decarboxylates to 4-methyl-2 oxopentanoate.
  Evidence for the pathway: by sequence model
